Organism: Fusarium tricinctum MPI-SDFR-AT-0068

Genes, in cluster order
- funC (BKA59DRAFT_398655; KAH7246727.1): methyltransferase FunC
- funA (BKA59DRAFT_455755; KAH7246726.1): DMATS-type prenyltransferase FunA
- funB (BKA59DRAFT_397604; KAH7246725.1): histidine ammonia-lyase FunB
- funD (BKA59DRAFT_398508; KAH7246724.1): methyltransferase FunD

References: PMID 39140691

The cluster makes Fusarium tricinctum strain MPI-SDFR-AT-0068 BKA59scaffold_4, whole genome shotgun sequence (FunBGCs FBGC00758).